The Nuclear mRNA Exporter (mRNA-E) Family (TC 3.A.18)
=====================================================

Transporter Classification Database family. Class 3: Primary Active Transporters; subclass 3.A: P-P-bond-hydrolysis-driven transporters. 2 transport systems.

3.A.18.1.1  The nuclear mRNA Export Complex (mRNA-E also called TREX) (including the exon junction complex) [TAP+p15 interact as a complex with the nuclear pore to facilitate mRNA transport to the cytoplasm] (Nojimma et al. 2007; Cheng et al., 2006)
  Example: The mRNA-E complex of Homo sapiens Exon junction complex proteins eIF4A3 (Eukaryotic initiation factor 4A, isoform3; ATP-dep. RNA helicase) (P38919) RNA binding protein Y14 (8A) (Q9Y5S9) Magoh (P61326) MLN51 (O15234) Auxiliary Proteins REF (Nuclear RNA Export Factor) (Q9UBU9) UAP56 (RNA helicase) (Q13838) RNPS1 (RNA-binding protein/ser-rich) (Q15287) SRm160 (ser/arg repetitive matrix protein of 160 kDa) (Q8IYB3) Pinin (Nuclear protein SDK3) (Q9H307) Acinus L (Apoptotic Chromatin Condensation inducer) (Q9UKV3) SAP18 (Sin 3-associated protein, p18 (O00422) hUpf3 (mRNA decapping protein) (Q9NPI6) TAP (mRNA export factor) (Q9UBU9) p15 (Forms a heterodimer with TAP) (P13986) Nuclear cap binding protein of 80kDa, CBP80 (Q09161) RNA-binding protein, Aly (Tho4) (Q86V81) Gle1 (Q53GS7) Dbp5 (Son) (P18583) [Animal]
  Substrates: messenger RNA
  Proteins: SAP18 (O00422) - Histone deacetylase complex subunit SAP18 - Homo sapiens (Human) - Nucleus; CASC3 (O15234) - Protein CASC3 - Homo sapiens (Human) - Cytoplasm; P13986 - P15 protein - Homo sapiens (Human); EIF4A3 (P38919) - Eukaryotic initiation factor 4A-III - Homo sapiens (Human) - Nucleus; MAGOH (P61326) - Protein mago nashi homolog - Homo sapiens (Human) - Nucleus; DDX39B (Q13838) - Spliceosome RNA helicase DDX39B - Homo sapiens (Human) - Nucleus; RNPS1 (Q15287) - RNA-binding protein with serine-rich domain 1 - Homo sapiens (Human) - Nucleus; SRRM1 (Q8IYB3) - Serine/arginine repetitive matrix protein 1 - Homo sapiens (Human) - 1 TMS - Nucleus matrix; PNN (Q9H307) - Pinin - Homo sapiens (Human) - Nucleus speckle; DCP1A (Q9NPI6) - mRNA-decapping enzyme 1A - Homo sapiens (Human) - 1 TMS - Cytoplasm; NXF1 (Q9UBU9) - Nuclear RNA export factor 1 - Homo sapiens (Human) - 1 TMS - Nucleus; ACIN1 (Q9UKV3) - Apoptotic chromatin condensation inducer in the nucleus - Homo sapiens (Human) - Nucleus; RBM8A (Q9Y5S9) - RNA-binding protein 8A - Homo sapiens (Human) - Nucleus; GLE1 (Q53GS7) - mRNA export factor GLE1 - Homo sapiens (Human) - 1 TMS - Cytoplasm; SON (P18583) - Protein SON - Homo sapiens (Human) - Nucleus speckle
  Structures: 1P27, 2HYI, 2J0Q, 2J0S, 3EX7, 2J0U, 1FO1, 1FT8, 1GO5, 1JKG, 1JN5, 1KOH, 1KOO, 1OAI, 2Z5K, 2Z5M, 1T5I, 1T6N, 1XTI, 1XTJ, 1XTK, 1MP1, 2HDE, 2WX3, 2HXY, 2XB2, 4C9B, 4A8X, 4B6H, 3RW6, 3RW7, 4WYK, 5XJC, 5YZG, 6ICZ, 5MQF, 6QDV, 6YVH, 6B4F, 6B4I, 6B4J, 6FF4, 6FF7, 6E5U, 6G6S
  OMIM: 605313, 602603, 606504, 602647, 142560, 603154, 605975, 606447, 604562, 602949, 607010, 608546
  PMIDs: 11004516, 10662555, 11013075, 11030346, 11707068, 11042152, 16303743, 16710414, 15489334, 11118221, 11707413, 11546873, 11546874, 12121612, 11991638, 12944400, 12718880, 12730685, 14968132, 14625303, 15302935, 16083285, 16209946, 16170325, 16314458, 17081983, 16964243, 18026120, 18669648, 19413330, 19409878, 19410547, 19324961, 19690332, 12781131, 16923391, 16931718, 19033377, 9479507, 14702039, 19608861, 7490069, 12080473, 16625196, 11980659, 15166247, 17652158, 17375189, 19369195, 10202158, 10323864, 10454577, 16554811, 9175835, 9660949, 10228171, 11259411, 10668806, 11256625, 14730019, 19836239, 19165146, 11060011, 11583626, 12581645, 11875519, 7601445, 16702430, 14574404, 9242493, 11675789, 14667819, 15833825, 15998806, 15870275, 17190602, 17562711, 18974867, 15585580, 15296731, 8922384, 10095061, 10645008, 10931946, 9447706, 10486276, 10809736, 12051732, 12893261, 14578391, 14517304, 15358154, 14729963, 15542832, 15735603, 16565220, 17287340, 17525332, 19007248, 18691976, 9531537, 10339552, 10809668, 10668804, 12093754, 11739730, 12624182, 15144186, 15024032, 17924679, 18187866, 19367720, 18318008, 12600940, 8543184, 9580558, 15616553, 10449421, 11477570, 14752011, 15684395, 15592455, 17586820, 10490026, 9734811, 17974005, 17370265, 18220336, 19387494, 16959974, 9150135, 15057823, 12417715, 11836524, 16641997, 12515382, 16364915, 19150429, 2780312, 7788527, 10623621, 15034551, 15715967, 16495234, 18423201, 9618489, 15164053, 12668658, 14645504, 16000379, 18204449, 11707072, 11306577, 10470851, 10830953, 14637006, 1944255, 1435774, 1435773, 1424986, 3054499, 10509013, 14759258, 16916647, 18952841, 20581448, 21504830
  Pfam: PF00076, PF02792, PF09405, PF00560, PF02136, PF03943, PF00270, PF00271, PF04696, PF04697, PF01480, PF02037, PF06487, PF06058, PF07817, PF01585

3.A.18.1.2  
  Substrates: anion